TACR3: innate immunity interactions
Curated in InnateDB. Organism: Homo sapiens.

GPRASP1 interacts with TACR3 (physical association). pull down, PMID 15452121
SNX1 interacts with TACR3 (physical association). pull down, PMID 15452121